Iron (part 1 of 4)
Homo sapiens, Comparative Toxicogenomics Database, MeSH D007501

Iron deficiency results in increased expression of mRNA:
- ANKRD22, ANXA2, ARID3B, ARRDC3, BCL3, CCL2, CCL5, CCNG2, CCPG1, CCSAP, CD109, CD300A, CD58, CD70, CDKN2D, CDRT4, CLEC2B, CYTIP, DDIT3, DOCK10, DRC10, E2F8, EMP1, FLOT1, GAS7, GPR34, HPGDS, ITGAM, ITGB2, JAZF1, JUN, KLHDC7B, LRRC25, MCEMP1, MCTP1, ME1, NFIL3, NLRC4, OSBPL11, P2RX7, PCGF5, PIM1, PIP5K1B, PLPP1, PMP22, POGLUT2, PPARG, PPP1R16B, PTX3, RELB, RETN, RGS1, RGS2, RNASE4, SERPINB8, SKA1, SLC26A11, SLC2A14, SORT1, SULF2, TES, TMEM154, TNFSF10, TREML2, TSHZ3, VDR, WIPI1 (PMID 20368581)

Iron deficiency results in decreased expression of mRNA:
- ADGRG1, ALDOC, AP1S3, CD74, CHI3L1, CLC, CSTF2T, DCANP1, DEFA3, DPY19L2P4, ELANE, F13A1, FAM20C, HSBP1L1, IRF8, KIT, LAMP5, LY75, MIR17HG, MS4A6A, OPN3, PLD4, PRG3, PRTN3, ROPN1L, SESN3, SLC2A5, SLPI, TASL, UBE2E1 (PMID 20368581)

Iron results in increased expression of protein:
- CYBRD1, SLC11A2 (PMID 18815723)
- CALR (PMID 11500943)
- CYP2A6 (PMID 11927840)
- TFRC (PMID 16988136)

Iron results in increased expression of mRNA:
- APP, DAXX (PMID 16308480)
- CALR (PMID 11500943)
- SLC11A2 (PMID 11439223)

Iron binds to protein:
- EGLN1 (PMID 16649251)
- FTH1 (PMID 17070541)
- FXN (PMID 16911956)
- TF (PMID 16564538)

Iron results in decreased expression of mRNA:
- GCLC, GCLM, GSS (PMID 19073151)
- RPL37 (PMID 27329587)

Iron results in decreased activity of protein:
- F2 (PMID 6421970)
- LIG3 (PMID 20622253)
- UROD (PMID 12030801)

Iron deficiency results in increased expression of protein:
- CD14, ITGAM (PMID 20368581)

Iron results in decreased expression of protein:
- CYBRD1, SLC11A2 (PMID 18815723)

Iron results in increased uptake of protein:
- APP (PMID 15993987)

Iron deficiency results in increased activity of promoter:
- CP (PMID 10777486)

Iron analog results in increased expression of mRNA:
- CXCL8 (PMID 23724284)

Iron affects the susceptibility to protein:
- EPO (PMID 24806658)

Iron results in increased methylation of protein:
- H3-4 (PMID 21385672)

Iron affects the expression of protein:
- NDUFS1 (PMID 11313346)

Iron results in increased activity of promoter:
- NFE2L2 (PMID 21643505)

Iron affects the localization of protein:
- SNCA (PMID 12401952)

Interactions in context:
- Iron inhibits the reaction [nickel chloride results in increased activity of ACO1 protein] (PMID 16039939)
- Iron inhibits the reaction [Nickel results in increased activity of ACO1 protein] (PMID 16877034)
- AHSP protein binds to and affects the folding of and affects the stability of [HBA1 protein binds to Iron] (PMID 16901899)
- ALB protein affects the reaction [[Iron co-treated with Bicarbonates] results in increased abundance of Malondialdehyde] (PMID 16027354)
- ALB protein inhibits the reaction [[Iron co-treated with Phosphates] results in increased abundance of Malondialdehyde] (PMID 16027354)
- APOE gene polymorphism results in increased susceptibility to Iron (PMID 15993987)
- ARNT protein affects the reaction [Iron deficiency results in increased activity of CP promoter] (PMID 10777486)
- ATM protein affects the susceptibility to Iron (PMID 16959548)
- Iron results in increased phosphorylation of and results in increased activity of ATM protein (PMID 16959548)
- [HFE protein binds to B2M protein binds to SLC11A2 protein] which results in decreased uptake of Iron (PMID 16841247)
- [Arachidonic Acid co-treated with Iron] results in increased expression of BAD protein (PMID 30626086)
- Plant Extracts inhibits the reaction [[Arachidonic Acid co-treated with Iron] results in increased expression of BAD protein] (PMID 30626086)
- 3-(4-methylphenylsulfonyl)-2-propenenitrile inhibits the reaction [[Iron-Dextran Complex results in increased abundance of Iron] which results in increased expression of BAX protein] (PMID 33285147)
- [Arachidonic Acid co-treated with Iron] results in increased expression of BAX protein (PMID 30626086)
- astragaloside A inhibits the reaction [[Iron-Dextran Complex results in increased abundance of Iron] which results in increased expression of BAX protein] (PMID 33285147)
- Deferiprone inhibits the reaction [[Iron-Dextran Complex results in increased abundance of Iron] which results in increased expression of BAX protein] (PMID 33285147)
- [Iron-Dextran Complex results in increased abundance of Iron] which results in increased expression of BAX protein (PMID 33285147)
- Plant Extracts inhibits the reaction [[Arachidonic Acid co-treated with Iron] results in increased expression of BAX protein] (PMID 30626086)
- SB 203580 inhibits the reaction [[Iron-Dextran Complex results in increased abundance of Iron] which results in increased expression of BAX protein] (PMID 33285147)
- [Arsenic co-treated with Iron] results in increased expression of BCL10 mRNA (PMID 31739468)
- [Arachidonic Acid co-treated with Iron] results in decreased expression of BCL2 protein (PMID 19620254)
- astragaloside A inhibits the reaction [[Iron-Dextran Complex results in increased abundance of Iron] which results in decreased expression of BCL2 protein] (PMID 33285147)
- [Cytarabine co-treated with [[ferric ammonium citrate results in increased abundance of Iron] co-treated with [Fatty Acids, Omega-3 results in increased abundance of [Eicosapentaenoic Acid co-treated with Docosahexaenoic Acids]]]] results in decreased expression of BCL2 mRNA (PMID 39613235)
- [Cytarabine co-treated with [ferric ammonium citrate results in increased abundance of Iron]] results in decreased expression of BCL2 mRNA (PMID 39613235)
- Deferiprone inhibits the reaction [[Iron-Dextran Complex results in increased abundance of Iron] which results in decreased expression of BCL2 protein] (PMID 33285147)
- [[ferric ammonium citrate results in increased abundance of Iron] co-treated with [Fatty Acids, Omega-3 results in increased abundance of [Eicosapentaenoic Acid co-treated with Docosahexaenoic Acids]]] results in decreased expression of BCL2 mRNA (PMID 39613235)
- [ferric ammonium citrate results in increased abundance of Iron] which results in decreased expression of BCL2 mRNA (PMID 39613235)
- [Iron-Dextran Complex results in increased abundance of Iron] which results in decreased expression of BCL2 protein (PMID 33285147)
- Resveratrol inhibits the reaction [[Arachidonic Acid co-treated with Iron] results in decreased expression of BCL2 protein] (PMID 19620254)
- [Arachidonic Acid co-treated with Iron] results in decreased expression of BCL2L1 protein (PMID 19620254, 27916511, 30626086)
- Drugs, Chinese Herbal inhibits the reaction [[Arachidonic Acid co-treated with Iron] results in decreased expression of BCL2L1 protein] (PMID 27916511)
- Plant Extracts inhibits the reaction [[Arachidonic Acid co-treated with Iron] results in decreased expression of BCL2L1 protein] (PMID 27916511, 30626086)
- Resveratrol inhibits the reaction [[Arachidonic Acid co-treated with Iron] results in decreased expression of BCL2L1 protein] (PMID 19620254)
- BECN1 protein affects the reaction [[ferric ammonium citrate results in increased abundance of Iron] which results in increased lipidation of MAP1LC3B protein] (PMID 34826546)
- BECN1 protein affects the reaction [Hydrogen Peroxide inhibits the reaction [[ferric ammonium citrate results in increased abundance of Iron] which results in increased lipidation of MAP1LC3B protein]] (PMID 34826546)
- [ferric ammonium citrate results in increased abundance of Iron] which results in increased expression of BECN1 protein (PMID 34826546)
- [Hydrogen Peroxide co-treated with [ferric ammonium citrate results in increased abundance of Iron]] results in increased expression of BECN1 protein (PMID 34826546)
- astragaloside A inhibits the reaction [[Iron-Dextran Complex results in increased abundance of Iron] which results in increased expression of CACNA1C protein] (PMID 33285147)
- Deferiprone inhibits the reaction [[Iron-Dextran Complex results in increased abundance of Iron] which results in increased expression of CACNA1C protein] (PMID 33285147)
- [Iron-Dextran Complex results in increased abundance of Iron] which results in increased expression of CACNA1C protein (PMID 33285147)
- [Arsenic co-treated with Iron] results in increased expression of CAMK2D mRNA (PMID 31739468)
- 3-(4-methylphenylsulfonyl)-2-propenenitrile inhibits the reaction [[Iron-Dextran Complex results in increased abundance of Iron] which results in increased expression of and results in increased cleavage of CASP3 protein] (PMID 33285147)
- [Acetaminophen co-treated with [ferric nitrate results in increased abundance of Iron]] results in increased cleavage of CASP3 protein (PMID 31678598)
- [Arachidonic Acid co-treated with Iron] results in decreased expression of CASP3 protein (PMID 19620254)
- [Arachidonic Acid co-treated with Iron] results in increased cleavage of CASP3 protein (PMID 27916511)
- [Arachidonic Acid co-treated with Iron] results in increased expression of CASP3 protein modified form (PMID 30626086)
- astragaloside A inhibits the reaction [[Iron-Dextran Complex results in increased abundance of Iron] which results in increased expression of and results in increased cleavage of CASP3 protein] (PMID 33285147)
- Deferiprone inhibits the reaction [[Iron-Dextran Complex results in increased abundance of Iron] which results in increased expression of and results in increased cleavage of CASP3 protein] (PMID 33285147)
- Drugs, Chinese Herbal inhibits the reaction [[Arachidonic Acid co-treated with Iron] results in increased cleavage of CASP3 protein] (PMID 27916511)
- [Iron-Dextran Complex results in increased abundance of Iron] which results in increased expression of and results in increased cleavage of CASP3 protein (PMID 33285147)
- Plant Extracts inhibits the reaction [[Arachidonic Acid co-treated with Iron] results in increased cleavage of CASP3 protein] (PMID 27916511)
- Plant Extracts inhibits the reaction [[Arachidonic Acid co-treated with Iron] results in increased expression of CASP3 protein modified form] (PMID 30626086)
- Resveratrol inhibits the reaction [[Arachidonic Acid co-treated with Iron] results in decreased expression of CASP3 protein] (PMID 19620254)
- Rifampin inhibits the reaction [[Acetaminophen co-treated with [ferric nitrate results in increased abundance of Iron]] results in increased cleavage of CASP3 protein] (PMID 31678598)
- SB 203580 inhibits the reaction [[Iron-Dextran Complex results in increased abundance of Iron] which results in increased expression of and results in increased cleavage of CASP3 protein] (PMID 33285147)
- U 0126 inhibits the reaction [[Iron-Dextran Complex results in increased abundance of Iron] which results in increased expression of and results in increased cleavage of CASP3 protein] (PMID 33285147)
- [Arsenic co-treated with Iron] results in decreased expression of CCNA2 mRNA (PMID 31739468)
- Acetylcysteine inhibits the reaction [Iron deficiency results in increased expression of CD14 protein] (PMID 20368581)
- pyrrolidine dithiocarbamic acid inhibits the reaction [Iron deficiency results in increased expression of CD14 protein] (PMID 20368581)
- Vitamin D promotes the reaction [Iron deficiency results in increased expression of CD14 protein] (PMID 20368581)
- astragaloside A inhibits the reaction [[Iron-Dextran Complex results in increased abundance of Iron] which results in increased phosphorylation of CHUK protein] (PMID 33285147)
- Deferiprone inhibits the reaction [[Iron-Dextran Complex results in increased abundance of Iron] which results in increased phosphorylation of CHUK protein] (PMID 33285147)
- [Iron-Dextran Complex results in increased abundance of Iron] which results in increased phosphorylation of CHUK protein (PMID 33285147)
- CP gene mutant form results in decreased export of Iron (PMID 20801540)
- CP protein binds to [TF protein binds to Iron] (PMID 21049900)
- CP protein results in increased oxidation of Iron (PMID 12572680, 20655381)
- [CP protein results in increased oxidation of Iron] which results in increased stability of SLC40A1 protein (PMID 20655381)
- [Cytarabine co-treated with [[ferric ammonium citrate results in increased abundance of Iron] co-treated with [Fatty Acids, Omega-3 results in increased abundance of [Eicosapentaenoic Acid co-treated with Docosahexaenoic Acids]]]] results in increased expression of CXCL8 mRNA (PMID 39613235)
- [Cytarabine co-treated with [ferric ammonium citrate results in increased abundance of Iron]] results in increased expression of CXCL8 mRNA (PMID 39613235)
- [[ferric ammonium citrate results in increased abundance of Iron] co-treated with [Fatty Acids, Omega-3 results in increased abundance of [Eicosapentaenoic Acid co-treated with Docosahexaenoic Acids]]] results in increased expression of CXCL8 mRNA (PMID 39613235)
- [ferric ammonium citrate results in increased abundance of Iron] which results in increased expression of CXCL8 mRNA (PMID 39613235)
- Iron inhibits the reaction [Asbestos, Amphibole results in increased expression of CXCL8] (PMID 21605006)
- [Arsenic co-treated with Iron] results in decreased expression of EGFR mRNA (PMID 31739468)
- Iron inhibits the reaction [galangin results in increased expression of EPAS1 protein] (PMID 17973296)
- Iron inhibits the reaction [Quercetin results in increased expression of EPAS1 protein] (PMID 17973296)
- [pyridoxal isonicotinoyl hydrazone results in decreased abundance of Iron] which results in decreased expression of FECH protein (PMID 30517741)
- Iron binds to and inhibits the reaction [NEIL1 protein binds to FEN1 protein] (PMID 20622253)
- astragaloside A inhibits the reaction [[Iron-Dextran Complex results in increased abundance of Iron] which results in increased expression of FTH1 protein] (PMID 33285147)
- Deferiprone inhibits the reaction [[Iron-Dextran Complex results in increased abundance of Iron] which results in increased expression of FTH1 protein] (PMID 33285147)
- [Iron-Dextran Complex results in increased abundance of Iron] which results in increased expression of FTH1 protein (PMID 33285147)
- [[NBD peptide, mouse results in decreased expression of FTH1 mRNA] which results in increased abundance of Iron] which results in increased abundance of Reactive Oxygen Species (PMID 19258503)
- 2-pyridylcarboxaldehyde isonicotinoylhydrazone inhibits the reaction [Doxorubicin promotes the reaction [Iron binds to [FTL protein binds to FTMT protein]]] (PMID 12644586)
- 2-pyridylcarboxaldehyde isonicotinoylhydrazone inhibits the reaction [Iron binds to [FTL protein binds to FTMT protein]] (PMID 12644586)
- Deferoxamine inhibits the reaction [Doxorubicin promotes the reaction [Iron binds to [FTL protein binds to FTMT protein]]] (PMID 12644586)
- Deferoxamine inhibits the reaction [Iron binds to [FTL protein binds to FTMT protein]] (PMID 12644586)
- [Deferoxamine results in decreased abundance of Iron] which results in decreased expression of FTL mRNA (PMID 12393473)
- Doxorubicin promotes the reaction [Iron binds to [FTL protein binds to FTMT protein]] (PMID 12644586)
- [ferric ammonium citrate results in increased abundance of Iron] which results in increased expression of FTL mRNA (PMID 12393473)
- FTL protein mutant form results in decreased uptake of Iron (PMID 16822677)
- [Hemin results in increased abundance of Iron] which results in increased expression of FTL mRNA (PMID 12393473)
- Iron binds to [FTL protein binds to FTMT protein] (PMID 12644586)
- Paraquat promotes the reaction [Iron binds to [FTL protein binds to FTMT protein]] (PMID 12644586)
- Razoxane inhibits the reaction [Iron binds to [FTL protein binds to FTMT protein]] (PMID 12644586)
- Vitamin K 3 promotes the reaction [Iron binds to [FTL protein binds to FTMT protein]] (PMID 12644586)
- [diallyl trisulfide results in decreased expression of FTMT protein] which results in increased abundance of Iron (PMID 21616139)
- FXN gene mutant form results in increased abundance of Iron (PMID 16120311)
- FXN protein results in increased metabolism of Iron (PMID 17101455)
- [Deferoxamine results in decreased abundance of Iron] which results in decreased expression of GAS1 mRNA (PMID 12393473)
- [Hemin results in increased abundance of Iron] which results in increased expression of GAS1 mRNA (PMID 12393473)
- Ursodeoxycholic Acid inhibits the reaction [Iron results in decreased expression of GCLC mRNA] (PMID 19073151)
- Ursodeoxycholic Acid inhibits the reaction [Iron results in decreased expression of GCLM mRNA] (PMID 19073151)
- [Arsenic co-treated with Iron] results in decreased expression of GLI3 mRNA (PMID 31739468)
- [SB 216763 results in decreased activity of GSK3B protein] results in decreased susceptibility to [Arachidonic Acid co-treated with Iron] (PMID 19620254)
- Ursodeoxycholic Acid inhibits the reaction [Iron results in decreased expression of GSS mRNA] (PMID 19073151)
- [[Iron co-treated with Ketoglutaric Acids] results in increased activity of KDM3A protein] which results in decreased methylation of H3-4 protein (PMID 16603237)
- HAMP protein results in decreased secretion of Iron (PMID 16460831)
- [IL6 protein results in increased expression of HAMP protein] which results in decreased secretion of Iron (PMID 16460831)
- Iron affects the reaction [HAMP protein results in increased uptake of SLC40A1 protein] (PMID 20655381)
- Iron binds to and results in increased activity of HDAC8 protein (PMID 16681389)
- HFE gene mutant form results in increased abundance of Iron (PMID 17101320)
- HFE gene mutant form results in increased uptake of Iron (PMID 17101320)
- HFE gene polymorphism affects the abundance of Iron (PMID 16877869)
- HFE gene polymorphism results in increased abundance of Iron (PMID 17047092)
- HFE protein affects the abundance of Iron (PMID 12393473)
- HFE protein affects the susceptibility to Iron (PMID 16893896)
- [HFE protein binds to TFR2 protein] which affects the susceptibility to Iron (PMID 16893896)
- HFE protein inhibits the reaction [TFRC protein results in increased uptake of Iron] (PMID 10085150)
- HFE protein results in decreased uptake of Iron (PMID 16823846, 16841247)
- TNF gene SNP promotes the reaction [HFE protein mutant form results in increased uptake of Iron] (PMID 16793930)
- [Deferoxamine results in decreased abundance of Iron] which results in increased expression of HIF1A mRNA (PMID 12393473)
- [Hemin results in decreased abundance of Iron] which results in increased expression of HIF1A mRNA (PMID 12393473)
- Iron inhibits the reaction [galangin results in increased expression of HIF1A protein] (PMID 17973296)
- Iron inhibits the reaction [manganese chloride results in increased expression of HIF1A protein] (PMID 19263519)
- Iron inhibits the reaction [Nickel results in increased stability of HIF1A protein] (PMID 16877034)
- Iron inhibits the reaction [Quercetin results in increased expression of and affects the localization of HIF1A protein] (PMID 19729006)
- Iron inhibits the reaction [Quercetin results in increased expression of HIF1A protein] (PMID 17973296)
- [Quercetin results in decreased abundance of Iron] which results in increased expression of HIF1A protein (PMID 17364964)
- [15-deoxy-delta(12,14)-prostaglandin J2 results in increased expression of and results in increased activity of HMOX1 protein] which results in increased abundance of Iron (PMID 19136476)
- [[15-deoxy-delta(12,14)-prostaglandin J2 results in increased expression of and results in increased activity of HMOX1 protein] which results in increased abundance of Iron] which results in increased abundance of Reactive Oxygen Species (PMID 19136476)
- [[[15-deoxy-delta(12,14)-prostaglandin J2 results in increased expression of and results in increased activity of HMOX1 protein] which results in increased abundance of Iron] which results in increased abundance of Reactive Oxygen Species] which results in increased expression of MMP1 protein (PMID 19136476)
- [[15-deoxy-delta(12,14)-prostaglandin J2 results in increased expression of and results in increased activity of HMOX1 protein] which results in increased abundance of Iron] which results in increased expression of MMP1 mRNA (PMID 19136476)
- Acetylcysteine inhibits the reaction [[[[15-deoxy-delta(12,14)-prostaglandin J2 results in increased expression of and results in increased activity of HMOX1 protein] which results in increased abundance of Iron] which results in increased abundance of Reactive Oxygen Species] which results in increased expression of MMP1 protein] (PMID 19136476)
- [Deferoxamine results in decreased abundance of Iron] which results in decreased expression of HMOX1 mRNA (PMID 12393473)
- [Ethanol results in increased expression of HMOX1 protein] which results in increased abundance of Iron (PMID 15602829)
- [ferric ammonium citrate results in increased abundance of Iron] which results in increased expression of HMOX1 mRNA (PMID 12393473)
- [Hemin results in increased abundance of Iron] which results in increased expression of HMOX1 mRNA (PMID 12393473)
- [HMOX1 protein results in increased degradation of Heme] which results in increased abundance of Iron (PMID 19136476)
- Iron promotes the reaction [Raloxifene Hydrochloride results in increased expression of HMOX1 mRNA] (PMID 20888885)
- [Particulate Matter results in increased abundance of Iron] which results in increased expression of HMOX1 mRNA (PMID 26419736)
- zinc protoporphyrin inhibits the reaction [[15-deoxy-delta(12,14)-prostaglandin J2 results in increased expression of and results in increased activity of HMOX1 protein] which results in increased abundance of Iron] (PMID 19136476)
- [Deferoxamine results in decreased abundance of Iron] which results in decreased expression of HSPA1L mRNA (PMID 12393473)
- [ferric ammonium citrate results in increased abundance of Iron] which results in increased expression of HSPA1L mRNA (PMID 12393473)
- [Hemin results in increased abundance of Iron] which results in increased expression of HSPA1L mRNA (PMID 12393473)
- [Deferoxamine results in decreased abundance of Iron] which results in decreased expression of HSPA9 mRNA (PMID 12393473)
- [ferric ammonium citrate results in increased abundance of Iron] which results in increased expression of HSPA9 mRNA (PMID 12393473)
- [Hemin results in increased abundance of Iron] which results in increased expression of HSPA9 mRNA (PMID 12393473)
- [Deferoxamine results in decreased abundance of Iron] which results in decreased expression of HSPH1 mRNA (PMID 12393473)
- [Hemin results in increased abundance of Iron] which results in increased expression of HSPH1 mRNA (PMID 12393473)
- [Deferoxamine affects the abundance of Iron] inhibits the reaction [TNF protein results in increased expression of ICAM1 mRNA] (PMID 12633744)
- [Deferoxamine affects the abundance of Iron] inhibits the reaction [TNF protein results in increased expression of ICAM1 protein] (PMID 12633744)
- Iron affects the reaction [[IL12A protein binds to IL12B protein] which results in increased secretion of IFNG protein] (PMID 15799959)
- Iron affects the reaction [IL18 protein results in increased secretion of IFNG protein] (PMID 15799959)
- [Arsenic co-treated with Iron] results in decreased expression of IGFBP3 mRNA (PMID 31739468)
- [Arsenic co-treated with Iron] results in increased expression of IP6K2 mRNA (PMID 31739468)
- Vitamin D promotes the reaction [Iron deficiency results in increased expression of ITGAM protein] (PMID 20368581)
- [Arsenic co-treated with Iron] results in increased expression of JUN mRNA (PMID 31739468)
- [Deferoxamine results in decreased abundance of Iron] which results in increased expression of JUN mRNA (PMID 12393473)
- [Hemin results in decreased abundance of Iron] which results in increased expression of JUN mRNA (PMID 12393473)
- [Deferoxamine results in decreased abundance of Iron] which results in increased expression of LOX mRNA (PMID 12393473)
- [Hemin results in decreased abundance of Iron] which results in increased expression of LOX mRNA (PMID 12393473)
- Chloroquine promotes the reaction [[ferric ammonium citrate results in increased abundance of Iron] which results in increased lipidation of MAP1LC3B protein] (PMID 34826546)
- Chloroquine promotes the reaction [olaparib promotes the reaction [[ferric ammonium citrate results in increased abundance of Iron] which results in increased lipidation of MAP1LC3B protein]] (PMID 34826546)
- [ferric ammonium citrate results in increased abundance of Iron] which results in increased lipidation of MAP1LC3B protein (PMID 34826546)
- Hydrogen Peroxide inhibits the reaction [Chloroquine promotes the reaction [[ferric ammonium citrate results in increased abundance of Iron] which results in increased lipidation of MAP1LC3B protein]] (PMID 34826546)
- Hydrogen Peroxide inhibits the reaction [[ferric ammonium citrate results in increased abundance of Iron] which results in increased lipidation of MAP1LC3B protein] (PMID 34826546)
- Iron affects the reaction [Deferoxamine results in increased expression of MAP1LC3B protein] (PMID 25301941)
- Iron affects the reaction [di-2-pyridylketone-4,4-dimethyl-3-thiosemicarbazone results in increased expression of MAP1LC3B protein] (PMID 25301941)
- olaparib promotes the reaction [Chloroquine promotes the reaction [[ferric ammonium citrate results in increased abundance of Iron] which results in increased lipidation of MAP1LC3B protein]] (PMID 34826546)
- olaparib promotes the reaction [[ferric ammonium citrate results in increased abundance of Iron] which results in increased lipidation of MAP1LC3B protein] (PMID 34826546)
- PARP1 protein affects the reaction [Chloroquine promotes the reaction [[ferric ammonium citrate results in increased abundance of Iron] which results in increased lipidation of MAP1LC3B protein]] (PMID 34826546)
- PARP1 protein affects the reaction [[ferric ammonium citrate results in increased abundance of Iron] which results in increased lipidation of MAP1LC3B protein] (PMID 34826546)
- SIRT1 protein affects the reaction [[ferric ammonium citrate results in increased abundance of Iron] which results in increased lipidation of MAP1LC3B protein] (PMID 34826546)
- astragaloside A inhibits the reaction [[Iron-Dextran Complex results in increased abundance of Iron] which results in increased phosphorylation of MAPK1 protein] (PMID 33285147)
- Deferiprone inhibits the reaction [[Iron-Dextran Complex results in increased abundance of Iron] which results in increased phosphorylation of MAPK1 protein] (PMID 33285147)
- [Iron-Dextran Complex results in increased abundance of Iron] which results in increased phosphorylation of MAPK1 protein (PMID 33285147)
- Iron promotes the reaction [Arsenic results in increased phosphorylation of and results in increased activity of MAPK1 protein] (PMID 23100159)
- astragaloside A inhibits the reaction [[Iron-Dextran Complex results in increased abundance of Iron] which results in increased phosphorylation of MAPK3 protein] (PMID 33285147)
- Deferiprone inhibits the reaction [[Iron-Dextran Complex results in increased abundance of Iron] which results in increased phosphorylation of MAPK3 protein] (PMID 33285147)
- [Iron co-treated with Arsenic] results in increased phosphorylation of and results in increased activity of MAPK3 protein (PMID 23100159)
- [Iron-Dextran Complex results in increased abundance of Iron] which results in increased phosphorylation of MAPK3 protein (PMID 33285147)
- [Air Pollutants, Occupational results in increased abundance of Iron] which results in increased expression of MIR196B mRNA (PMID 27506416)
- [Deferoxamine results in decreased abundance of Iron] which results in increased expression of MT2A mRNA (PMID 12393473)
- [ferric ammonium citrate results in decreased abundance of Iron] which results in increased expression of MT2A mRNA (PMID 12393473)
- [Hemin results in decreased abundance of Iron] which results in increased expression of MT2A mRNA (PMID 12393473)
- MT2A gene SNP affects the abundance of Iron (PMID 21328412)
- [Deferoxamine results in decreased abundance of Iron] which results in decreased expression of MYC mRNA (PMID 12393473)
- [Hemin results in increased abundance of Iron] which results in increased expression of MYC mRNA (PMID 12393473)
- [di-2-pyridylketone-4,4-dimethyl-3-thiosemicarbazone binds to Iron] which results in increased expression of NDRG1 protein (PMID 24532803)
- NDRG1 protein results in decreased susceptibility to [di-2-pyridylketone-4,4-dimethyl-3-thiosemicarbazone binds to Iron] (PMID 24532803)
- Curcumin inhibits the reaction [Iron binds to and results in decreased activity of NEIL1 protein] (PMID 20622253)
- Edetic Acid inhibits the reaction [Iron binds to and results in decreased activity of NEIL1 protein] (PMID 20622253)
- Iron binds to and affects the folding of and results in decreased activity of NEIL1 protein (PMID 20622253)
- Iron binds to and inhibits the reaction [NEIL1 protein binds to POLB protein] (PMID 20622253)
- Iron binds to and results in decreased activity of NEIL2 protein (PMID 20622253)
